Enzyme: cystathionine gamma-synthase
EC 2.5.1.48
Class: Transferases > Transferring alkyl or aryl groups, other than methyl groups > Transferring alkyl or aryl groups, other than methyl groups (only sub-subclass identified to date)
Systematic name: O4-succinyl-L-homoserine:L-cysteine S-(3-amino-3-carboxypropyl)transferase
Also called: O-succinyl-L-homoserine succinate-lyase (adding cysteine); O-succinylhomoserine (thiol)-lyase; homoserine O-transsuccinylase (ambiguous); O-succinylhomoserine synthase; O-succinylhomoserine synthetase; cystathionine synthase; cystathionine synthetase; homoserine transsuccinylase (ambiguous); 4-O-succinyl-L-homoserine:L-cysteine S-(3-amino-3-carboxypropyl)transferase

## Reaction
- O4-succinyl-L-homoserine + L-cysteine = L-cystathionine + succinate

## Reactions in KEGG
- O-Acetyl-L-serine + Thiosulfate <=> S-Sulfo-L-cysteine + Acetate (R03132)
- O-Succinyl-L-homoserine + H2O <=> 2-Oxobutanoate + Succinate + Ammonia (R00999)
- O-Succinyl-L-homoserine + Hydrogen sulfide <=> L-Homocysteine + Succinate (R01288)
- Cystathionine + Succinate <=> O-Succinyl-L-homoserine + L-Cysteine (R02508)
- O-Acetyl-L-homoserine + L-Cysteine <=> L-Cystathionine + Acetate (R03217)
- O-Phosphorylhomoserine + L-Selenocysteine <=> L-Selenocystathionine + Orthophosphate (R04944)
- O-Acetyl-L-homoserine + L-Selenocysteine <=> L-Selenocystathionine + Acetate (R04945)
- O-Succinyl-L-homoserine + L-Selenocysteine <=> L-Selenocystathionine + Succinate (R04946)
- O-Succinyl-L-homoserine + L-Cysteine <=> L-Cystathionine + Succinate (R03260)

## Substrates
- O4-succinyl-L-homoserine; L-cysteine

## Products
- L-cystathionine; succinate

## Pathways
- Cysteine and methionine metabolism (map00270)
- Selenocompound metabolism (map00450)
- Sulfur metabolism (map00920)
- Metabolic pathways (map01100)
- Biosynthesis of secondary metabolites (map01110)
- Microbial metabolism in diverse environments (map01120)

## Comment
- A pyridoxal-phosphate protein. Also reacts with hydrogen sulfide and methanethiol as replacing agents, producing homocysteine and methionine, respectively. In the absence of thiol, can also catalyse beta,gamma-elimination to form 2-oxobutanoate, succinate and ammonia.

## Orthologs
- cystathionine gamma-synthase (metB, K01739): budding yeast STR2, HSU1, YML082W; Arabidopsis AT1G33320, MTO1; E. coli metB

## History
- EC 2.5.1.48 created 1972 as EC 4.2.99.9, transferred 2002 to EC 2.5.1.48

## References
- Flavin M and Slaughter C. Enzymatic synthesis of homocysteine or methionine directly from O-succinyl-homoserine. Biochim Biophys Acta 132:400-5 (1967) PMID:5340123
- Kaplan MM and Flavin M. Cystathionine gamma-synthetase of Salmonella. Catalytic properties of a new enzyme in bacterial methionine biosynthesis. J Biol Chem 241:4463-71 (1966) PMID:5922970
- Wiebers JL and Garner HR. Homocysteine and cysteine synthetases of Neurospora crassa. Purification, properties, and feedback control of activity. J Biol Chem 242:12-23 (1967) PMID:6016326
- Wiebers JL and Garner HR. Acyl derivatives of homoserine as substrates for homocysteine synthesis in Neurospora crassa, yeast, and Escherichia coli. J Biol Chem 242:5644-9 (1967) PMID:12325384
- Clausen T et al. Crystal structure of Escherichia coli cystathionine gamma-synthase at 1.5 A resolution. EMBO J 17:6827-38 (1998) PMID:9843488
